Kinetic measurements of one enzymatic reaction
SARS coronavirus: SARS coronavirus main proteinase (EC 3.4.22.69), 1a (P0C6U8), rep (P0C6X7). Source: Increase of SARS-CoV 3CL peptidase activity due to macromolecular crowding effects in the milieu composition (PMID 21087086).
  - forward direction
  values for wildtype 3CLpro (aa 3241-3546), pH 7.5, 25.0 °C: Km(ABZ-QTSITSAVLQSGFRK(DNP)-NH2) 1.1e-06 M, kcat(ABZ-QTSITSAVLQSGFRK(DNP)-NH2) 0.6 s^-1, kcat/Km(ABZ-QTSITSAVLQSGFRK(DNP)-NH2) 1900 M^-1 s^-1, kcat/Km(ABZ-QTSITSAVLQSGFRK(DNP)-NH2) 5.45e+05 M^-1 s^-1
SARS coronavirus: SARS coronavirus main proteinase (EC 3.4.22.69), rep (P0C6X7), 1a (P0C6U8). Source: Increase of SARS-CoV 3CL peptidase activity due to macromolecular crowding effects in the milieu composition (PMID 21087086).
  - forward direction; activated by Sodium sulfate; rate law Michaelis-Menten; recombinant; pH 7.5, 25 °C; concentration(Sodium sulfate) 1 M, kcat 0.6 ± 0.03 s^-1, Km(ABZ-QTSITSAVLQSGFRK(DNP)-NH2) 1.1e-06 ± 3e-07 M, concentration(unknown compound) 5e-08 M, kcat/Km(ABZ-QTSITSAVLQSGFRK(DNP)-NH2) 5.45e+05 M^-1 s^-1

Reaction: H2O + ABZ-QTSITSAVLQSGFRK(DNP)-NH2 <-> SGFRK(DNP)-NH2 + ABZ-QTSITSAVLQ (SABIO-RK)